Pathway figure: Relationship of GPAT4 to other enzymes in the pathway of de novo glycerolipid synthesis
Paper: Identification of a novel sn-glycerol-3-phosphate acyltransferase isoform, GPAT4, as the enzyme deficient in Agpat6−/− mice. Cynthia A. Nagle, et al. J Lipid Res. ;49(4):823. PMC2819352, F6
Text mining of the figure suggests these Homo sapiens genes: GPAT3, GPAT4, LPA, GPAT2, PC, PEPC

Caption: Relationship of GPAT4 to other enzymes in the pathway of de novo glycerolipid synthesis. GPAT isoforms located in mitochondria (GPAT1 and GPAT2) and endoplasmic reticulum (GPAT3 and GPAT4) catalyze the initial step in the synthesis of glycerophospholipids and TAG. AGPAT isoforms catalyze the second step in this pathway by acylating LPA to form PA. Acyl-CoA used for β-oxidation or TAG synthesis is regulated reciprocally by carnitine palmitoyl transferase-1 (CPT1) and GPAT1 (). CL, cardiolipin; ER, endoplasmic reticulum; PC, phosphatidylcholine; PE, phosphatidylethanolamine; PG, phosphatidylglycerol; PS, phosphatidylserine.
